N-acetylmuramoyl-L-alanyl-D-isoglutaminyl-N6-(L-alanyl)-L-lysyl-D-alanyl-D-alanine-diphosphoundecaprenyl-N-acetylglucosamine (cpd23324) in ModelSEED biochemistry

formula C97H160N10O26P2, charge -2, mass 1944.0; SMILES CC(=O)N[C@H]1[C@H](O[C@H]2[C@H](O[C@H](C)C(=O)N[C@@H](C)C(=O)N[C@H](CCC(=O)N[C@@H](CCCCNC(=O)[C@H](C)[NH3+])C(=O)N[C@H](C)C(=O)N[C@H](C)C(=O)[O-])C(N)=O)[C@@H](NC(C)=O)[C@@H](OP(=O)([O-])OP(=O)([O-])OC/C=C(/C)CC/C=C(/C)CC/C=C(/C)CC/C=C(/C)CC/C=C(/C)CC/C=C(/C)CC/C=C(/C)CC/C=C(/C)CC/C=C(\C)CC/C=C(\C)CCC=C(C)C)O[C@@H]2CO)O[C@H](CO)[C@@H](O)[C@@H]1O; InChIKey HHWVNMOOAGWUFD-CHLVRUOESA-L

Synonyms: Und-PP-[beta-D-GlcNAc-(1->4)]-MurNAc-L-Ala-gamma-D-iGln-(N6-L-Ala)-L-Lys-D-Ala-D-Ala; beta-D-GlcNAc-(1->4)-MurNAc(oyl-L-Ala-gamma-D-iGln-(N6-L-Ala)-L-Lys-D-Ala-D-Ala)-PP-Und; ditrans,octacis-undecaprenyldiphospho-N-acetyl-(N-acetylglucosaminyl)muramoyl-L-alanyl-gamma-D-isoglutaminyl-N6-(L-alanyl)-L-lysyl-D-alanyl-D-alanine

MetaCyc CPD-12271

Formed in:
- GlcNAc-(1->4)-MurNAc(oyl-L-Ala-gamma-D-iGln-L-Lys-D-Ala-D-Ala)-diphosphoundecaprenol + Charged-ALA-tRNAs <=> ALA-tRNAs + N-acetylmuramoyl-L-alanyl-D-isoglutaminyl-N6-(L-alanyl)-L-lysyl-D-alanyl-D-alanine-diphosphoundecaprenyl-N-acetylglucosamine (rxn21625, EC 2.3.2.16)
Consumed in:
- N-acetylmuramoyl-L-alanyl-D-isoglutaminyl-N6-(L-alanyl)-L-lysyl-D-alanyl-D-alanine-diphosphoundecaprenyl-N-acetylglucosamine + Charged-ALA-tRNAs <=> ALA-tRNAs + UDP-N-acetylmuramoyl-L-alanyl-D-isglutaminyl-N6-(L-alanyl-L-alanyl)-L-lysyl-D-alanyl-D-alanine (rxn21623, EC 2.3.2.-)